B4GALNT4 (Homo sapiens): relations recorded in HumanCyc
These relations were computed from reaction records, so a cited paper may support only one of the underlying steps.

B4GALNT4 catalyses a step that follows the step catalysed by GALE [PMID 15175331].
B4GALNT4 catalyses a step that precedes the step catalysed by NME1 [PMID 9924799]; NME2 [PMID 9924799]; NME2P1; NME3; NME4 [PMID 9098850]; NME5; NME6; NME7; RRM1 [PMID 16376858]; RRM2 [PMID 16376858]; RRM2B.
B4GALNT4 controls consumption of N-acetyl-beta-D-glucosaminide; UDP-N-acetyl-alpha-D-galactosamine(2-).
B4GALNT4 controls production of N-acetyl-beta-D-galactosaminyl-(1->4)-N-acetyl-beta-D-glucosaminyl-[protein]; UDP(3-).